Kinetic measurements of one enzymatic reaction
Homo sapiens: enzyme, SLC22A2 (O15244). Source: Human organic anion transporters and human organic cation transporters mediate renal transport of prostaglandins (PMID 11907186).
  - forward direction; tissue proximal tubule; rate law Michaelis-Menten; recombinant; 37 °C; Km(Prostaglandin F2alpha) 3.34e-07 ± 2.41e-08 M
Homo sapiens: enzyme, SLC22A1 (O15245). Source: Human organic anion transporters and human organic cation transporters mediate renal transport of prostaglandins (PMID 11907186).
  - forward direction; tissue proximal tubule; rate law Michaelis-Menten; recombinant; 37 °C; Km(Prostaglandin F2alpha) 4.77e-07 ± 3.31e-08 M
Homo sapiens: enzyme, SLC22A6 (Q4U2R8). Source: Human organic anion transporters and human organic cation transporters mediate renal transport of prostaglandins (PMID 11907186).
  - forward direction; tissue proximal tubule; rate law Michaelis-Menten; recombinant; 37 °C; Km(Prostaglandin F2alpha) 5.75e-07 ± 4.32e-08 M
Homo sapiens: enzyme, SLC22A8 (Q8TCC7). Source: Human organic anion transporters and human organic cation transporters mediate renal transport of prostaglandins (PMID 11907186).
  - forward direction; tissue proximal tubule; rate law Michaelis-Menten; recombinant; 37 °C; Km(Prostaglandin F2alpha) 1.092e-06 ± 8.32e-08 M
Homo sapiens: enzyme, SLC22A11 (Q9NSA0). Source: Human organic anion transporters and human organic cation transporters mediate renal transport of prostaglandins (PMID 11907186).
  - forward direction; tissue proximal tubule; rate law Michaelis-Menten; recombinant; 37 °C; Km(Prostaglandin F2alpha) 6.92e-07 ± 4.32e-08 M

Reaction: Prostaglandin F2alpha <-> Prostaglandin F2alpha (SABIO-RK)